Regulated entity: SERPINB5
Type: protein
Organism: Homo sapiens
Identifier: P36952
Protein name: Serpin B5

Curated causal relations that act on it:
E2F1 (Transcription factor E2F1) increases the expression of SERPINB5 by transcriptional regulation (indirect).
  Evidence (PMID 20197383; Homo sapiens, U2-OS cell): Importantly, we show that E2F1-mediated upregulation of maspin is enhanced by chemotherapeutic drugs, and inhibition of maspin expression significantly impairs the ability of E2F1 to promote chemotherapy-induced apoptosis. Summarily, our data indicate that maspin is an important effector of E2F1-induced chemosensitization.

AR (Androgen receptor) represses the expression of SERPINB5 by transcriptional regulation.
  Evidence (PMID 16304843): In addition, androgen receptor (AR) can recognize and bind to the ARE element, and then inhibit the activity of maspin promoter

HDAC1 (Histone deacetylase 1) represses the expression of SERPINB5 by transcriptional regulation.
  Evidence (PMID 18247378; Homo sapiens, MDA-MB-468 cell): We found that maspin is selectively upregulated in IFIXα-expressing cells and involved in anti-invasive activity of IFIXα. We also present evidence indicating that IFIXα downregulates histone deacetylase 1 (HDAC1), which is possibly involved in the silencing of the maspin gene in human breast cancer cells. To confirm these results, we performed a luciferase assay using a maspin-promoter-luciferase plasmid. The results showed that HDAC1 overexpression suppressed the activity of the maspin promoter (Figure 3C). Therefore, our results suggest that IFIXα enhances maspin expression through the downregulation of HDAC1.